Pde4dip (MGI:MGI:1891434)
GO-CAM causal activity model. Organism: Mus musculus.

Annotated activities:
- Pde4dip has protein binding; input Cep120 [physical interaction: PMID 17920017]